propanethiol
Homo sapiens, Comparative Toxicogenomics Database, MeSH C030762

Interactions in context:
- propanethiol promotes the reaction [Glycine Agents binds to and results in decreased activity of GLRA1 protein] (PMID 11049924)
- propanethiol inhibits the reaction [LTA4H protein results in increased chemical synthesis of Leukotriene B4] (PMID 2827578)
- propanethiol inhibits the reaction [LTA4H protein results in increased hydrolysis of Leukotriene A4] (PMID 2827578)
